Complex: Dnmt3b-DNMT3L complex
Organism: Mammalia
Source: CORUM 5.0

Subunits:
1. DNMT3L
2. Dnmt3b